Propranolol
Bos taurus, Comparative Toxicogenomics Database, MeSH D011433

Propranolol results in decreased susceptibility to protein:
- IL1B (PMID 8595929)

Propranolol results in increased susceptibility to protein:
- INS (PMID 618731)

Interactions in context:
- Propranolol inhibits the reaction [2,2'-azobis(2-amidinopropane) results in increased oxidation of ALB protein] (PMID 7767939)
- Propranolol inhibits the reaction [[Iron co-treated with dihydroxyfumarate] results in increased activity of CASP3 protein] (PMID 16456084)
- Propranolol inhibits the reaction [[Iron-Dextran Complex co-treated with dihydroxyfumarate] results in increased activity of CASP3 protein] (PMID 16456084)

Effects on cell and tissue processes:
- [Propranolol co-treated with INS protein] results in increased lipid biosynthetic process, in Aorta (PMID 618731)
